Curated chemical-gene interactions, Comparative Toxicogenomics Database
Organism: Torpedo marmorata

Interactions in context:
- the compound inhibits the reaction [Acetylcholine results in increased activity of [CHRNA1 protein binds to CHRNB1 protein binds to CHRNG protein binds to CHRND protein]] (PMID 23146756)

Compound: poly-APS (MeSH C115254)
